HDGF: pathway-derived functional interactions
Reactome functional interaction network. Organism: Homo sapiens.

HDGF is acted on by [expression control] E2F1, SRF, ZNF263.